Reaction: beta-D-galactose (MNXM112) + 2-naphthol (MNXM4973) = 2-Naphthyl-beta-D-galactopyranoside (MNXM165985) + H2O (WATER)
Mass and charge balanced.

The same reaction in each source database:
- SABIO-RK: H2O + 2-Naphthyl-beta-D-galactopyranoside = beta-D-Galactose + beta-Naphthol

Names: beta-galactosidase
EC numbers: 3.2.1.23 (beta-galactosidase)
Source identifiers: SABIO-RK 10438
MetaNetX MNXR129717
